Reaction: H(+) [side 1] + PE(20:1(11Z)/18:2(9Z,12Z)) [side 2] + ADP [side 1] + phosphate [side 1] = PE(20:1(11Z)/18:2(9Z,12Z)) [side 1] + ATP [side 1] + H2O [side 1]
Mass and charge balanced. Transport between compartments.

The same reaction in each source database:
- ModelSEED: H2O [inside] + ATP [inside] + 1-(11Z-eicosenoyl)-2-(9Z,12Z-octadecadienoyl)-sn-glycero-3-phosphoethanolamine [inside] = ADP [inside] + Phosphate [inside] + H+ [inside] + 1-(11Z-eicosenoyl)-2-(9Z,12Z-octadecadienoyl)-sn-glycero-3-phosphoethanolamine [outside]

Names: Mg2+-ATPase; 3.6.3.1-RXN.ce.metaexp.CPD-8384_CPD-8384; ATP phosphohydrolase (phospholipid-flipping); aminophospholipid-transporting ATPase; flippase; phospholipid-translocating ATPase
EC numbers: 3.6.3.1 (Transferred entry: 7.6.2.1)
Source identifiers: ModelSEED rxn18312
MetaNetX MNXR174639
